Organism: Shigella flexneri

Sub-pathway: UDP-alpha-D-glucuronate from UDP-alpha-D-glucose
Step 1 of 1: Putative UDP-glucose 6-dehydrogenase, gene udg (SF2090), UniProt P37791, EC 1.1.1.22
  UDP-alpha-D-glucose + 2 NAD(+) + H2O = UDP-alpha-D-glucuronate + 2 NADH + 3 H(+) [RHEA:23596]

Pathway: UDP-alpha-D-glucuronate biosynthesis (nucleotide-sugar biosynthesis) in Shigella flexneri.
